Text mining of the figure suggests these Homo sapiens genes: SPHK1, IL6, STAT3, MBTPS1

Caption: Model of inflammatory bowel disease-associated colorectal cancer. During chronic inflammation, IL-6 activates epithelial STAT3, which regulates S1P production through action of S1P/SPHK1 pathway. Recruited immune cells stimulated tumor progression from hyperplasia to carcinoma.
Paper: STAT3 in Epithelial Cells Regulates Inflammation and Tumor Progression to Malignant State in Colon. Andrew V Nguyen, et al. Neoplasia. 2013 Sep;15(9):998-1008. PMC3769879, F6
Pathway figure: Model of inflammatory bowel disease-associated colorectal cancer
